Cephaloridine
organism not stated, Comparative Toxicogenomics Database, MeSH D002509

Effects on cell and tissue processes:
- Cephaloridine results in decreased gluconeogenesis, in Kidney (PMID 3285106)
- Cephaloridine results in decreased gluconeogenesis, in Liver (PMID 3285106)
- Cephaloridine results in increased membrane lipid catabolic process, in Kidney Cortex (PMID 3285106)
- Cephaloridine results in increased response to oxidative stress, in Kidney Cortex (PMID 3285106)
